# 4,4-Difluoro-17beta-hydroxy-17alpha-methyl-androst-5-en-3-one
KEGG compound C14910

[Properties]
- Formula: C20H28F2O2
- Exact mass: 338.2057
- Mol weight: 338.43

[Cross-references]
- PubChem: 17395908
- NIKKAJI: J2.790.701F
